MIR370 (microRNA 370)
Signalling relations curated in SPIKE. Organism: Homo sapiens.

- Downstream: MIR370 inhibits (-) MAP3K8. activity assay [Meng 2008, PMID 17621267]